MNXR199935: reaction in the MetaNetX namespace

Reaction: S-adenosyl-L-homocysteine + Sulfazecin = S-adenosyl-L-methionine + demethylsulfazecin
Mass and charge balanced.
Compounds:
- S-adenosyl-L-homocysteine (MNXM1102167; chebi:57856), C14H20N6O5S, charge 0, SMILES NC1=NC=NC2=C1N=CN2[C@@H]1O[C@H](CSCC[C@H]([NH3+])C(=O)[O-])[C@@H](O)[C@H]1O
- Sulfazecin (MNXM161339; chebi:219179), C12H20N4O9S, charge 0, SMILES CO[C@]1(NC(=O)[C@@H](C)NC(=O)CC[C@@H](N)C(=O)O)CN(S(=O)(=O)O)C1=O
- S-adenosyl-L-methionine (MNXM1363767; chebi:59789), C15H23N6O5S, charge 1, SMILES C[S+](CC[C@H]([NH3+])C(=O)[O-])C[C@H]1O[C@@H](N2C=NC3=C2N=CN=C3N)[C@H](O)[C@@H]1O
- demethylsulfazecin (MNXM1559841; metacycM:CPD-25886), C11H17N4O9S, charge -1, SMILES C[C@@H](NC(=O)CC[C@@H]([NH3+])C(=O)[O-])C(=O)N[C@@]1(O)CN(S(=O)(=O)[O-])C1=O
EC numbers: 2.1.1.M98

The same reaction in each source database:
- MetaCyc RXN-23277: S-adenosyl-L-methionine + demethylsulfazecin => sulfazecin + S-adenosyl-L-homocysteine + H+
